ZNF566-AS1 (Homo sapiens): relations recorded in Comparative Toxicogenomics Database

ZNF566-AS1 is affected by bisphenol A [PMID 31601247]; fulvestrant [PMID 31601247]; permethrin [PMID 37047231].